DCD (dermcidin)
Homo sapiens, PhosphoSitePlus regulatory sites

Protein type: EC 3.4.-.-; Secreted; Secreted, signal peptide
UniProt: P81605

Modified sites with a known effect (1):
- Y20 phosphorylation: AGALVCAyDPEAASA | domain Dermcidin | function: molecular association, regulation | process: cell motility, altered | protein binding: NCK1 (induced) | PMID 21397687
